beta-D-Glc-(1->3)-alpha-D-GalNAc-PP-Und (cpd47367) in ModelSEED biochemistry

formula C69H113NO17P2, charge -2, mass 1290.596; SMILES CC(=O)N[C@H]1[C@@H](OP(=O)([O-])OP(=O)([O-])OC/C=C(/C)CC/C=C(/C)CC/C=C(/C)CC/C=C(/C)CC/C=C(/C)CC/C=C(/C)CC/C=C(/C)CC/C=C(/C)CC/C=C(\C)CC/C=C(\C)CCC=C(C)C)O[C@H](CO)[C@H](O)[C@@H]1O[C@@H]1O[C@H](CO)[C@@H](O)[C@H](O)[C@H]1O; InChIKey WZXSCLOEBAZOTJ-NXIRIBLMSA-L

Synonyms: beta-D-Glc-(1->3)-alpha-D-GalNAc-diphospho-ditrans,octacis-undecaprenol; beta-D-glucopyranosyl-(1->3)-N-acetyl-alpha-D-galactosaminyl-diphospho-ditrans,octacis-undecaprenol

MetaCyc CPD-23907

Formed in:
- UDP-glucose + N-Acetyl-alpha-D-galactosaminyl-diphospho-ditrans,octacis-undecaprenol <=> UDP + H+ + beta-D-Glc-(1->3)-alpha-D-GalNAc-PP-Und (rxn57280)
Consumed in:
- CMP-N-acetylneuraminate + beta-D-Glc-(1->3)-alpha-D-GalNAc-PP-Und <=> CMP + H+ + alpha-Neu5Ac-(2->3)-beta-D-Glc-(1->3)-alpha-D-GalNAc-PP-Und (rxn58015)
- GDP-beta-L-fucose + beta-D-Glc-(1->3)-alpha-D-GalNAc-PP-Und <=> GDP + H+ + alpha-L-Fuc-(1->4)-beta-D-Glc-(1->3)-alpha-D-GalNAc-PP-Und (rxn60226)
- GDP-mannose + beta-D-Glc-(1->3)-alpha-D-GalNAc-PP-Und <=> GDP + H+ + beta-D-Man-(1->4)-beta-D-Glc-(1->3)-alpha-D-GalNAc-PP-Und (rxn60534)
- UDP-D-galactopyranose + beta-D-Glc-(1->3)-alpha-D-GalNAc-PP-Und <=> UDP + H+ + beta-D-Gal-(1->4)-beta-D-Glc-(1->3)-alpha-D-GalNAc-PP-Und (rxn60691)